A biochemical reaction

Equation:
trans,trans-Farnesyl diphosphate <=> (1R,4R,5S)-(-)-Guaia-6,10(14)-diene + Diphosphate

Compounds:
- Diphosphate (C00013, H4P2O7)
- trans,trans-Farnesyl diphosphate (C00448, C15H28O7P2)
- (1R,4R,5S)-(-)-Guaia-6,10(14)-diene (C21685)

This reaction is (2E,6E)-farnesyl-diphosphate diphosphate-lyase [cyclizing, (1R,4R,5S)-(-)-guaia-6,10(14)-diene-forming].
KEGG reaction R11830

Enzymes:
- (1R,4R,5S)-(-)-guaia-6,10(14)-diene synthase (EC 4.2.3.165)

Cross-references:
- RHEA: 53671
